SynGO synapse annotation of Ap2s1
GO-CAM causal activity model. Organism: Rattus norvegicus.
Rationale: AP2S1 was detected in SV biochemical fractions, and enriched as compared to the P2 fraction. This protein was also detected in SV biochemical fractions in Takamori et al. 2006 (PMID: 17110340).. Experimental description: M&M: "Brain Synaptosomes and SV Purifications. Synaptosomes (P2') and SVs were purified from whole brain of 4- to 6-wk-old Sprague-Dawley rats following the same protocols used in ref. 2 and previously described in ref. 34 for SV, and in ref. 4 for P2'."

Annotated activities:
1. activity of Ap2s1 [cell fractionation, mass spectrometry: PMID 33376223]
   occurs in: synaptic vesicle [PMID 33376223]

Gene products: Ap2s1